# IL36G
Organism: Homo sapiens
Identifier: Q9NZH8
Protein name: Interleukin-36 gamma

Regulation collected from pathway and interaction resources:
1. Signalling regulators without a cited paper, each inhibits IL36G: IL36RN [CellChatDB-cofactors]
2. NFE2L2 (Nuclear factor erythroid 2-related factor 2) induces transcription of IL36G [CytReg; PMID 27183581]

Intercellular roles and location: ecm, intracellular, ligand, secreted
SignaLink pathways: JAK/STAT